Polypeptide chain elongation in Xanthomonas campestris pv. campestris (strain B100)

Class: Protein biosynthesis

Member: Elongation factor P, gene efp (xcc-b100_1906), UniProt B0RS24
  Location: Cytoplasm
  Function: Involved in peptide bond synthesis. Alleviates ribosome stalling that occurs when 3 or more consecutive Pro residues or the sequence PPG is present in a protein, possibly by augmenting the peptidyl transferase activity of the ribosome. Modification of Lys-34 is required for alleviation.
  Evidence for the pathway: by sequence model
Member: Elongation factor protein EfpL, gene efpL (xcc-b100_2118), UniProt B0RSN5
  Location: Cytoplasm
  Function: Involved in peptide bond synthesis. Alleviates ribosome stalling at di-proline-containing sequences; in rare cases stalled nascent peptides lacking di-Pro can also be rescued.
  Evidence for the pathway: by sequence model
